A microbial biotransformation rule
Aerobic Likelihood: Neutral
EAWAG-BBD Reaction(s):
- Caffeine (CN1C=NC2=C1C(=O)N(C)C(=O)N2C) + O2 + 2H+ + 2e- => 1,3,7-Trimethyluric acid (CN1c2[nH]c(=O)n(C)c2C(=O)N(C)C1=O) + H2O; catalysed by caffeine oxidase (EC 1.17.5.-); reference: Madyastha KM, Sridhar GR, Vadiraja BB, Madhavi YS. Biochem Biophys Res Commun (1999) 263(2): 460-4.
- 7-Methylxanthine (Cn1cnc2[nH]c(=O)[nH]c(=O)c12) + H2O + O2 => 7-Methyluric acid (Cn1c2c([nH]c1=O)[nH]c(=O)[nH]c2=O) + H2O2; catalysed by xanthine oxidase (EC 1.17.3.2); reference: Mazzafera P. Front Biosci (2004) 9: 1348-59.
- Paraxanthine (Cn1cnc2[nH]c(=O)n(C)c(=O)c12) + H2O + O2 => 1,7-Dimethyluric acid (Cn1c2c([nH]c1=O)[nH]c(=O)n(C)c2=O) + H2O2; catalysed by xanthine oxidase (EC 1.17.3.2); reference: Mazzafera P. Front Biosci (2004) 9: 1348-59.
- Theobromine (Cn1cnc2n(C)c(=O)[nH]c(=O)c12) + H2O + O2 => 3,7-Dimethyluric acid (Cn1c2[nH]c(=O)[nH]c2c(=O)n(C)c1=O) + H2O2; catalysed by xanthine oxidase (EC 1.17.3.2); reference: Mazzafera P. Front Biosci (2004) 9: 1348-59.
Enzymes whose known reactions match this rule in silico (enviLink): xanthine dehydrogenase (EC 1.17.1.4); xanthine oxidase (EC 1.17.3.2); caffeine oxidase (EC 1.17.5.-).

Rule bt0316: Xanthine derivative -> Uric acid derivative.